Increase, Mutations leads to Increase, Cell Proliferation
Key event relationship 1978, AOP-Wiki
Upstream event: Increase, Mutations
Downstream event: Increase, Cell Proliferation

Taxa (evidence): human (high), rat (high), mouse (high)
Life stages: All life stages (high)
Sex: Unspecific (high)

Part of:
- Deposition of energy leading to lung cancer (AOP 272)
- Deposition of energy leading to occurrence of cataracts (AOP 478)

Description:
Mutations are defined as changes in the DNA sequence, which could occur in the form of deletions, insertions, missense mutations, nonsense mutations or frameshift mutations (Bertram, 2001; Danesi et al., 2003; Lodish, 2000). Elevated mutation frequencies may impact cellular activities by activating or inhibiting essential processes that control the natural course of cell proliferation (Bertram, 2001; Vogelstein and Kinzler, 2004; Lodish, 2000). Increased rates of cellular proliferation may arise due to mutations that activate proto-oncogenes, which results in sustained signaling for cell growth (Bertram, 2001; Vogelstein and Kinzler, 2004; Larsen and Minna, 2011; Lodish, 2000) and due to mutations that inactivate tumour suppressor genes (TSGs), resulting in the removal of cell cycle inhibition and/or decreased cell death signaling (Bertram, 2001; Vogelstein and Kinzler, 2004; Lodish, 2000). Mutations altering gene expression or protein activity can enable cells to escape growth inhibition by increasing resistance to apoptosis, or other inhibitory signals, or by escape of cell cycle checkpoints. Alternatively, mutations can stimulate growth by activating proliferative pathways such as EGFR.

Biological plausibility:
There is a strong biological plausibility for a relationship between increasing mutation frequencies and increasing cellular proliferation. This relationship is especially evident when examining the molecular biology of carcinogenesis. It is well-known that exposure of cells to a DNA-damaging agent, such as ionizing radiation, may result in damage to the DNA that manifests as genomic instability, including mutations. If enough mutations accumulate in critical genes, cells may begin to proliferate uncontrollably. This, alongside other events, may eventually result in tumourigenesis and cancer (reviewed in Bertram, 2001; Vogelstein and Kinzler, 2004; Panov, 2005; Lodish, 2000). In fact, one of the hallmarks of cancer is sustained proliferative signalling, and one of the enabling characteristics of this increased proliferation is genomic instability/mutations (Hanahan and Weinberg, 2011).
To prevent the propagation of erroneous DNA, there are specific cell cycle checkpoints that must be passed before DNA replication and mitosis can proceed. One of the most important checkpoints for committing to cell proliferation occurs during late G1 (Bertram, 2001; Lodish, 2000). This checkpoint is managed by retinoblastoma protein (RB), transcription factor E2F, and transcription factor p53. In a resting cell, RB is tightly bound to E2F; when growth factor signals are present, proteins are activated that phosphorylate RB, resulting in a conformation change and the release of E2F. This transcription factor then initiates transcription of genes required for DNA synthesis and thus cell proliferation. If there is damage to the DNA, p53 is upregulated and binds to unphosphorylated RB, thereby preventing the dissociation of RB and E2F (Bertram, 2001). This gives the cell enough time to repair the damaged DNA prior to DNA replication, and thus minimizes the propagation of the DNA errors. Existing mutations in the checkpoint genes, however, may compromise this process. For example, if mutations in p53 render it non-functional, damaged DNA will not be stopped at the checkpoint and will continue to be synthesized, despite the damage. Although the majority of DNA damage is addressed through the activation of repair mechanisms, if the cells fail to prevent DNA synthesis prior to repairing DNA damage (eg. ATM mutant cells), erroneous repair accumulates which could lead to the activation of cell proliferation or cell death (Levine and Holland, 2018). Accumulation of mutations in this manner may affect genes that impact cell proliferation rates (Bertram, 2001; Lodish, 2000). There are three categories of genes that, if mutated, may allow for uncontrolled cell proliferation: proto-oncogenes, TSGs, and caretaker/stability genes.
Proto-oncogenes are defined as genes that, when activated, promote cellular proliferation (Bertram, 2001; Lodish, 2000); they have been likened to the gas pedal of the car (Vogelstein and Kinzler, 2004). These genes are particularly dangerous if they are rendered abnormally active by gain-of-function (GOF) mutations; this may result in cellular proliferation being aberrantly activated (Bertram, 2001; Vogelstein and Kinzler,, 2004; Larsen and Minna 2011; Lodish, 2000). Two common examples of mutated proto-oncogenes that contribute to increased cell proliferation rates are EGFR and KRAS. The EGFR gene encodes the epidermal growth factor receptor (EGFR), a trans-membrane protein with tyrosine kinase activity. Binding of growth factors to EGFRs results in receptor dimerization, autophosphorylation, and propagation of pro-proliferative signals to the nucleus (Danesi et al., 2003; Santos et al., 2010; Larsen and Minna, 2011; NIH, 2018 EGFR). KRAS is responsible for making the KRAS protein, which is a G-protein with GTPase activity that is used in the RAS/MAPK signalling pathway. When a signal that promotes cellular growth is detected, KRAS binds to GTP and activates downstream signalling molecules, thus facilitating signal propagation to the nucleus (Adjei, 2001; Panov, 2005; Jancik et al., 2010; NIH, 2018 KRAS). Mutations that render these receptors constitutively active would thus result in increased rates of cellular proliferation (Sanders and Albitar, 2010).
TSGs, which are analogous to the brakes in a car (Vogelstein and Kinzler, 2004; Lodish, 2000), are genes that negatively regulate cellular growth by preventing proliferation and in some cases, promoting apoptosis (Bertram, 2001; Vogelstein and Kinzler, 2004; Panov, 2005; Sanders and Albitar, 2010; Lodish, 2000). Many of the cell cycle checkpoint proteins and proteins controlling cell death are TSGs (Bertram, 2001; Lodish, 2000). Loss-of function (LOF) mutations that result in the inactivation of these TSGs may thus promote cellular proliferation (Bertram, 2001; Vogelstein and Kinzler, 2004; Lodish, 2000). A common example of a mutated TSG is TP53, which encodes the p53 protein. As mentioned above, p53 is a cell checkpoint protein that delays replication when damaged DNA is present; if damage is severe enough, p53 may also activate an apoptotic pathway (Bertram, 2001; Danesi et al., 2003; Panov, 2005; Larsen and Minna, 2011; Lodish, 2000, NIH 2018c). Inactivating mutations in p53 thus allow for unhindered progression through the cell cycle, resulting in higher cell proliferation rates (Danesi et al., 2003; Fernandez-Antoran et al., 2019).
Finally, caretaker/stability genes encode for proteins involved in the detection, repair and prevention of DNA damage (Vogelstein and Kinzler 2004; Hanahan and Weinberg 2011). Genes involved in mismatch repair (MMR), nucleotide excision repair (NER) and base-excision repair (BER) pathways are examples of caretaker/stability genes (Vogelstein and Kinzler, 2004). Mutations in these genes may compromise aspects of DNA repair—the detection of damage, the initiation of repair, the repair process itself, or the removal of mutagens that could possibly damage DNA—thus allowing for more mutations to accumulate in the genome than usual (Hanahan and Weinberg, 2011). Although all genes may suffer from increased mutation rates when caretaker/stability genes are improperly functioning, mutations in TSGs and proto-oncogenes are the main contributors to increased cellular proliferation (Vogelstein and Kinzler, 2004). Caretaker/stability genes are similar to TSGs in that disruption of both alleles must occur for the gene function to be compromised (Vogelstein and Kinzler, 2004; Hanahan and Weinberg, 2011).

Empirical evidence:
There is moderate empirical evidence supporting the relationship between mutations and the cellular proliferation. The evidence presented below is summarized in table 7, here (click link). There are some available reviews that provide evidence for this relationship in the context of carcinogenesis (Welcker 2008, Kim 2018, Iwakuma 2007, Muller 2011), as one of the hallmarks of this disease is high levels of cellular proliferation (Hanahan and Weinberg 2011). Another review article explores the relationship between mutation accumulation and cellular proliferation through discussion of the stem cell division theory of cancer, and how it compares to the somatic mutation theory of cancer (López-lázaro 2018). Overall, however, there is little empirical evidence available supporting dose and incidence concordance, little empirical evidence supporting temporal concordance, and strong empirical evidence supporting essentiality for this KER. Some evidence from human epidemiology association and genetic studies also provides support for this KER.
Dose and Incidence Concordance
There are few studies available that assess the dose and incidence concordance between mutations and cell proliferation. One study providing dose information on this particular relationship analyzed the effect of sequentially adding mutations to mouse lung epithelial cells. Addition of mutations in the form of LT (suppression of p53 and pRB) or Kras(G12V) (an activated oncogene) on their own to lung epithelial cells did not increase tumour volume, but a combination of these genetic manipulations resulted in increasing tumour volume (suggestive of increased cell proliferation) over 40 days. The same results for LT and EGFR(ex19del) genetic manipulations were also achieved. This suggests that addition of multiple mutations increases cell proliferation (Sato et al. 2017). More studies, however, are required to directly assess this particular aspect of the relationship between mutations and cellular proliferation.
Time Concordance
Few studies are available that study the time concordance between mutations and cell proliferation. The timing between these two events is explored in a review that discusses theories of carcinogenesis. The somatic mutation theory of cancer states that accumulation of mutations results in higher rates of cellular proliferation, which eventually leads to cancer. A component of the stem cell division theory of cancer also states that an increased mutation burden may elevate rates of stem cell divisions in late carcinogenesis; however, a high frequency of stem cell division in the initial stages of cancer development is thought to be a key factor that contributes to mutation accumulation (López-lázaro 2018). More research is thus required to definitively determine whether mutations occur prior to increased rates of cellular proliferation.
Essentiality
There is strong evidence for the essentiality component of this KER. Numerous studies indicate that cellular proliferation is increased in biological systems with genetically manipulated TSGs and/or proto-oncogenes. It is important to note that uncontrolled cellular proliferation is a hallmark of human cancers (Hanahan and Weinberg 2011); the Catalogue of Somatic Mutations in Cancer (COSMIC) includes over 136,000 coding mutations in over 500,000 tumour samples (83 major cancer genes and 49 fusion gene pairs) and this number is continually increasing (Forbes et al. 2011). The managers of COSMIC note that key amongst all of these genes is TP53. Several review articles that focussed on genetic manipulations of TP53 demonstrated that mutant or knocked-out p53 increased carcinogenesis across a variety of biological systems (Iwakuma and Lozano 2007; Muller et al. 2011; Kim and Lozano 2018). Furthermore, a number of studies that measured cellular proliferation directly found that both cells and mice lacking p53 had increased rates of cell proliferation (Hundley et al. 1997; Lang et al. 2004; Ventura et al. 2007; Duan et al. 2008; Li and Xiong 2017), in addition to modifications to the cell cycle such that more cells were found in the S- and G2/M phases and less in the G1 phase (Hundley et al. 1997). Some p53 mutations, including 515A, may also result in increased cellular proliferation (Lang et al. 2004). Further underlining the importance of p53 in controlling cellular proliferation, restoration of p53 in a p53-/- mouse model resulted in a significant size reduction in 7 out of 10 tumours, with some tumours disappearing altogether (Ventura et al. 2007).
Manipulations to other genes have also been shown to affect cellular proliferation. A review article centred on the tumour suppressor FBW7, which is a ubiquitin ligase that plays a role in degrading proto-oncogene products and thus controlling cellular proliferation, demonstrated that mutations to FBW7 may contribute to carcinogenesis (Welcker and Clurman 2008). Knock-out of prostate SPOP (an E3 ubiquitin ligase adaptor commonly mutated in primary prostate adenocarcinoma) in Spopfl/fl;PBCre(+) mice resulted in prostates with significantly higher masses, significantly more cellular proliferation, and increased expression of c-MYC protein relative to prostates from Spopfl/fl;PBCre(-) controls with normal prostate SPOP expression. Furthermore, there was a strong inverse correlation between c-MYC activity and SPOP mRNA levels in two independent prostate cancer patient cohorts, suggesting that c-MYC upregulation in the absence of SPOP may be responsible for the increased cellular proliferation (Geng et al. 2017). Similarly, mouse embryonic fibroblasts lacking Cul9, a scaffold protein for assembly of E3 ubiquitin ligases, had an increased cellular proliferation rate and an increased number of cells in the S-phase of the cell cycle relative to wild-type controls. Cul9 mutant cells also showed similar cellular proliferation rates to Cul9-/- cells. In contrast, Arf-/- cells, p53-/- cells, and Cul9-/-p53-/- double knock-out cells had significantly higher cellular proliferation rates relative to the Cul9-/- and Cul9 mutant cells; all of these mutant cells, however, showed increased proliferation relative to wild-type cells (Li and Xiong 2017).
Inhibitor studies further highlight the role of mutations in increasing cellular proliferation. Mouse lung epithelial cells transformed with both Large T-antigen (LT; suppresses TSGs p53 and pRB) and activated oncogene Kras(G12V) or EGFR(ex19del) resulted in increased tumour volumes, which is suggestive of cell proliferation. Increasing concentrations of MEK inhibitor, which blocks the signalling pathway downstream of both Kras and EGFR, caused declines in cell number in the two transformed cell lines and in the parental lung epithelial cells. An EGFR inhibitor, which blocks signalling downstream of EGFR but upstream of Kras, had no effect on the transformed cells with activated Kras, but caused rapid declines in cell proliferation of transformed cells with activated EGFR. Altogether, these inhibitor studies suggest that the activated oncogene has an important role in promoting high rates of cell proliferation (Sato et al. 2017).
Human epidemiology association and genetic studies
Association studies in humans clearly show the correlation between mutations in specific genes and the proliferative status of human tumours. Human lung adenocarcinoma tumours were assessed for mutational status of KRAS, TP53 and STK11, and cellular proliferation levels were measured in the mutant tumours relative to the wild-type tumours. Overall, mutations in TP53 were associated with significantly increased proliferation levels regardless of the mutational status of KRAS. In contrast, mutations in STK11, either alone or in combination with KRAS mutations, were not associated with increased proliferation (Schabath et al. 2016). Assessment of breast cancer tumours demonstrated that those with low BRCA1 expression displayed increased cellular proliferation relative to those with high BRCA1 expression, as measured by nuclear Ki-67 levels (Jarvis et al. 1998).

Uncertainties and inconsistencies:
Uncertainties in this KER are as follows:
- The location of the mutation will be critical in determining the downstream effects. This can also be modulated by an individual’s susceptibility (Loewe and Hill 2010).
- Although activating mutations in oncogenes such as RAS and MYC may induce abnormally high rates of cellular proliferation, extremely high levels of these proteins may actually lead to the opposite—cells may enter into a state of senescence and cease proliferation (Hanahan and Weinberg 2011).\
- Cellular proliferation may be impacted by circadian cycles, such that disruptions to this natural circadian rhythm may also affect the cell cycle (Shostak 2017).

Quantitative understanding:
Data establishing a quantitative understanding between mutation frequency and cellular proliferation was not identified. More research is required to establish the quantitative relationship between these two events.

Response-response relationship:
Data establishing a response-response relationship between mutation frequency and cellular proliferation was not identified. More research is required to establish the response-response relationship between these two events.

Time scale:
Although the time scale is not well-established for this KER, there are a few studies that have examined how cellular proliferation changes overtime in the presence of mutations. In Cul9-/- mouse embryonic fibroblasts, a higher proliferation rate relative to Cul9+/+ cells was evident by 3 days in culture (Li and Xiong 2017). A similar relationship was observed in mouse embryonic fibroblasts with p53 manipulations. Increased proliferation in p53-/-, p53 515A/+ and p53 515A/515A relative to p53+/- and p53+/+ cells was present by the fourth day in culture (Lang et al. 2004). Examination of population doublings in various cell lines found that Cul9-/- and Cul9 mutant cells had higher population doublings than wild-type cells by approximately passage 7; Arf-/-, p53-/-, and Cul9-/-p53-/- cells, however, displayed even higher rates of population doublings by passage 6 (Li and Xiong 2017). Additionally, tumour growth in mice inoculated with lung epithelial cells engineered with LT (suppresses p53 and pRB) and an activated oncogene (either EGFR or KRAS) was monitored over 40 days post-injection. Relative to mice inoculated with either LT-lung epithelial cells or activated oncogene-lung epithelial cells, mice inoculated cells containing both mutations had detectable tumours by approximately day 10 - 12 post-injection; the volumes of these tumours continued increasing until the end of the experiment (Sato et al. 2017).
There were also differences in the rate of DNA synthesis over time, which could possibly indicate higher rates of cell division. In all cell types examined (p53-/-, p53+/- and p53+/+, p53 515A/+, and p53 515A/515A), DNA synthesis declined over the first 6 days in culture, though the mutant p53 lines always had higher synthesis rates than p53-/-, p53+/- and p53+/+ cells. During culture days 6 - 10, DNA synthesis in the mutant p53 lines drastically increased, while the other p53 lines remained at the same relatively low level of synthesis (Lang et al. 2004).

Feedback loops:
Proliferation increases the likelihood that existing DNA damage will result in mutation and creates new mutations through errors in replication.
It is generally accepted that proliferation increases the risk of mutation and cancer (Preston-Martin, Pike et al. 1990). DNA damage that has not been completely or correctly repaired when a cell undergoes mitosis can be fixed in the genome permanently as a mutation, to be propagated to future daughter cells. Incomplete DNA repair can also cause additional DNA damage when encountered by replicative forks. Therefore, in the presence of any DNA damage (and there is a background rate of damage in addition to any other genotoxic stimuli) mutations will increase with cell division (Kiraly, Gong et al. 2015). Mutation-prone double strand breaks can also arise from replicative stress in hyperplastic cells including hyperplasia arising from excess growth factor stimulation (Gorgoulis, Vassiliou et al. 2005). This relationship between proliferation and mutation is thought to drive a significant portion of the risk of cancer from estrogen exposure since breast cells proliferate in response to estrogen or estrogen plus progesterone and risk increases with cumulative estrogen exposure (Preston-Martin, Pike et al. 1990).
Not all proliferating tissue shows replicative stress and DSBs - tissue with a naturally high proliferative index like colon cells don’t show any sign of damage (Halazonetis, Gorgoulis et al. 2008). Additional factors are therefore required beyond replication for damage and mutation from replicative stress, but replication is essential for the expression of these factors.

Taxonomic applicability:
The domain of applicability pertains to all multicellular organisms, as cell proliferation and death regulate tissue homeostasis (Pucci et al. 2000).

References:
Adjei, A.A. (2001), "Blocking Oncogenic Ras Signaling for Cancer Therapy.", Journal of the National Cancer Institute, 93(14):1062–1074. doi:10.1093/jnci/94.13.1032
Bertram, J.S. (2001), "The molecular biology of cancer.", Mol. Aspects. Med. 21:166–223. doi:10.1016/S0098-2997(00)00007-8.
Danesi, R. et al. (2003), "Pharmacogenetics of Anticancer Drug Sensitivity in Non-Small Cell Lung Cancer." 55(1):57-103. doi:10.1124/pr.55.1.4.57.
Duan, W. et al. (2008), "Lung specific expression of a human mutant p53 affects cell proliferation in transgenic mice.", Transgenic Res. 17(3):355–366. doi:10.1007/s11248-007-9154-3.
Fernandez-Antoran, D. et al., (2019), Outcompeting p53-mutant cells in the normal esophagus by redox manipulation., Cell Stem Cell. 25(3):329-341. doi: 10.1016/j.stem.2019.06.011.
Forbes, S.A. et al. (2011), "COSMIC: Mining Complete Cancer Genomes in the Catalogue of Somatic Mutations in Cancer.", Nucleic Acids Res., 39(Database issue):945–950. doi:10.1093/nar/gkq929.
Geng, C. et al. (2017), "SPOP regulates prostate epithelial cell proliferation and promotes ubiquitination and turnover of c-MYC oncoprotein.", Oncogene. 36(33):4767–4777. doi:10.1038/onc.2017.80.
Hanahan, D. & R.A. Weinberg (2011), "Review Hallmarks of Cancer: The Next Generation.", Cell. 144(5):646–674. doi:10.1016/j.cell.2011.02.013.
Hundley, J.E. et al. (1997), "Increased Tumor Proliferation and Genomic Instability without Decreased Apoptosis in MMTV- ras Mice Deficient in p53.", Mol. Cell. Biol. 17(2):723–731. doi:10.1128/MCB.17.2.723.
Iwakuma, T. & G. Lozano (2007), "Crippling p53 activities via knock-in mutations in mouse models.", Oncogene, 26(15):2177–2184. doi:10.1038/sj.onc.1210278.
Jancik, S. et al. (2010), "Clinical Relevance of KRAS in Human Cancers", J. BioMed. & BioTech. 2010. doi:10.1155/2010/150960.
Jarvis, E.M., J.A. Kirk & C.L. Clarke (1998), "Loss of Nuclear BRCA1 Expression in Breast Cancers Is Associated with a Highly Proliferative Tumor Phenotype.", Cancer Genet Cytogenet. 101(97):101–115. doi:10.1016/S0165-4608(97)00267-7.
Kim, M.P. & G. Lozano (2018), "Mutant p53 partners in crime.", Nat Publ Gr. 25(1):161–168. doi:10.1038/cdd.2017.185.
Lang, G.A. et al. (2004), "Gain of Function of a p53 Hot Spot Mutation in a Mouse Model of Li-Fraumeni Syndrome.", Cell. 119(6):861–872. doi:10.1016/j.cell.2004.11.006.
Larsen, J.E. & J. Minna (2011), "Molecular Biology of Lung Cancer: Clinical Implications.", Clin. Chest Med., 32(4):703–740. doi:10.1016/j.ccm.2011.08.003.
Levine, M. S., & A. J. Holland, A. J. (2018),. “The impact of mitotic errors on cell proliferation and tumorigenesis.”, Genes & development, 32(9-10):, 620–638. https://doi.org/10.1101/gad.314351.118
Li, Z. & Y. Xiong (2017), "Cytoplasmic E3 ubiquitin ligase CUL9 controls cell proliferation, senescence, apoptosis and genome integrity through p53.", Oncogene, 36(36):5212–5218. doi:10.1038/onc.2017.141.
Lodish, H. et al. "Molecular Cell Biology.", 4th edition. New York: W. H. Freeman; 2000. Available from: https://www.ncbi.nlm.nih.gov/books/NBK21475.
Loewe, L. & W.G. Hill (2010), "The population genetics of mutations: Good, bad and indifferent." Philos Trans R Soc B Biol Sci. 365(1544):1153–1167. doi:10.1098/rstb.2009.0317.
López-lázaro M. (2018), "The stem cell division theory of cancer.", Crit. Rev. Oncol. Hematol. 123:95–113. doi:10.1016/j.critrevonc.2018.01.010.
Muller, P.A., K.H. Vousden & J.C. Norman (2011), "p53 and its mutants in tumor cell migration and invasion.", J. Cell. Biol. 192(2):209–218. doi:10.1083/jcb.201009059.
NIHa, EGFR gene epidermal growth factor receptor Normal. 2018. Genetics Home Reference EGFR gene.
NIHb, KRAS proto-oncogene, GTPase Normal. 2018. Genetics Home Reference KRAS gene.
NIHc, TP53 gene tumor protein p53 Normal. 2018. Genetics Home Reference TP53 gene.
Beir V. 1999. Health Effects of Exposure to Radon. National Academies Press.
Panov, S.Z. (2005), "Molecular biology of the lung cancer.", Radiology and Oncology 39(3):197–210.
Pucci, B., M. Kasten & A. Giordano (2000), "Cell Cycle and Apoptosis 1", Neoplasia, 2(4):291–299.doi: 10.1038/sj.neo.7900101
Sanders, H.R. & M. Albitar (2010), "Somatic mutations of signaling genes in non-small-cell lung cancer.", Cancer Genet Cytogenet. 203(1):7–15. doi:10.1016/j.cancergencyto.2010.07.134.
da Cunha Santos, G., F.A. Shepherd & M.S. Tsao (2010), "EGFR Mutations and Lung Cancer.", Annu Rev. Pathol., doi:10.1146/annurev-pathol-011110-130206.
Sato, T. et al. (2017), "Ex vivo model of non-small cell lung cancer using mouse lung epithelial cells.", Oncol. Lett. :6863–6868. doi:10.3892/ol.2017.7098.
Schabath, M.B. et al. (2016), "Differential association of STK11 and TP53 with KRAS.", Oncogene, 35(24):3209–3216. doi:10.1038/onc.2015.375.
Shostak, A. (2017), "Circadian Clock, Cell Division, and Cancer: From Molecules to Organism.", Int. J. Mol. Sci., doi:10.3390/ijms18040873.
Ventura, A. et al. (2007), "Restoration of p53 function leads to tumour regression in vivo.", Nature 445(7128):661-5. doi:10.1038/nature05541.
Vogelstein, B. & K.W. Kinzler (2004), "Cancer genes and the pathways they control.", Nat. Med, 10(8):789–799. doi:10.1038/nm1087.
Welcker, M. & B.E. Clurman (2008), "FBW7 ubiquitin ligase: a tumour suppressor at the crossroads of cell division, growth and differentiation.", Nature Publishing Group. doi:10.1038/nrc2290.